Annulus
Organism: Homo sapiens
Source: HPA subcellular, additional location

Members (5):
1. AK1, CATSPERE, DNHD1, RSPH4A, SEPTIN12